# V-type proton ATPase subunit d 2 (gene ATP6V0D2, UniProt Q8N8Y2, HMDBP04029); also called V-ATPase subunit d 2, Vacuolar proton pump subunit d 2

Organism: Homo sapiens
Type: enzyme
General function: Involved in hydrogen ion transmembrane transporter activity
Specific function: Subunit of the integral membrane V0 complex of vacuolar ATPase. Vacuolar ATPase is responsible for acidifying a variety of intracellular compartments in eukaryotic cells, thus providing most of the energy required for transport processes in the vacuolar system. May play a role in coupling of proton transport and ATP hydrolysis
Domains: vATP-synt_AC39 (PF01992)

## Associated metabolites
Adenosine triphosphate; ADP; Phosphate; Water

## Gene Ontology
Component: macromolecular complex; protein complex; proton-transporting two-sector atpase complex, proton-transporting domain; proton-transporting v-type atpase, v0 domain
Function: ion transmembrane transporter activity; substrate-specific transmembrane transporter activity; cation transmembrane transporter activity; inorganic cation transmembrane transporter activity; monovalent inorganic cation transmembrane transporter activity; hydrogen ion transmembrane transporter activity; transmembrane transporter activity; transporter activity
Process: atp synthesis coupled proton transport; nucleotide metabolic process; nucleoside phosphate metabolic process; nucleobase, nucleoside and nucleotide metabolic process; nucleobase, nucleoside, nucleotide and nucleic acid metabolic process; cellular nitrogen compound metabolic process; nitrogen compound metabolic process; metabolic process; purine nucleoside triphosphate biosynthetic process; atp biosynthetic process; purine nucleotide metabolic process; purine nucleotide biosynthetic process; purine ribonucleoside triphosphate biosynthetic process

## References
PMID 14702039, PMID 15489334, PMID 12384298